EC 3.4.17.22: metallocarboxypeptidase D

Other names: carboxypeptidase D
Class: Hydrolases (EC 3.-.-.-) > Acting on peptide bonds (peptidases) (EC 3.4.-.-) > Metallocarboxypeptidases (EC 3.4.17.-)
Reaction catalysed:
- Releases C-terminal Arg and Lys from polypeptides
Comments:
- Activated by cobalt.
- Inhibited by [(2-guanidinoethyl)sulfanyl]butanedioate.
- Belongs to peptidase family M14.
Cofactors recorded on its proteins: Zn(2+) (6)

Swiss-Prot proteins (6 in 6 organisms):
- Anas platyrhynchos (Mallard) (Anas boschas): CPD (Q90240)
- Drosophila melanogaster (Fruit fly): svr (P42787)
- Homo sapiens (Human): CPD (O75976)
- Lophonetta specularioides (Crested duck) (Anas specularioides): CPD (P83852)
- Mus musculus (Mouse): Cpd (O89001)
- Rattus norvegicus (Rat): Cpd (Q9JHW1)
